Text mining of the figure suggests these Homo sapiens genes: IL1B, FOS, JUN, TBP, RGS4

Caption: IL-1β induces NFκB activation involving phosphorylation of IKK2, degradation of IκBα and nuclear translocation of p65/p50 leading to upregulation of Rgs4 mRNA expression. IL-1β also activates three MAPKs. ERK1/2 and p38 MAPK enhance while JNK inhibits IL-1β-induced Rgs4 upregulation. The effect of ERK1/2 is exerted on the canonical IKK2/IκBα/p65 pathway of NFκB activation and p38 MAPK may target at the chromatin level. The p38 may also inhibit JNK activity. Activation of the MEKK1-MKK4-JNK pathway down-regulates Rgs4 expression through transcriptional repression at the chromatin level (via AP1 binding) and also signal inhibition of NFκB activation at the level of IKK2. The intricate interactions across various transcription factors and chromatin remodeling need further investigation. The solid arrows indicate the activation while the spotted arrows represent the inhibition.
Paper: MEKK1-MKK4-JNK-AP1 Pathway Negatively Regulates Rgs4 Expression in Colonic Smooth Muscle Cells. Yonggang Zhang, et al. PLoS One. 2012;7(4):e35646. PMC3335800, F8
Pathway figure: MEKK1-MKK4-JNK-AP1 Pathway Negatively Regulates Rgs4 Expression in Colonic Smooth Muscle Cells
